UPF2 (UPF2 regulator of nonsense mediated mRNA decay)
Homo sapiens, CollecTRI2

Regulator class: other regulator or complex
Content: signed links from curated resources and from text mining of abstracts (ExTRI2); counts in brackets are statements of an increase or a decrease

Targets with no sign in the literature, given a positive sign by the database's default rules (1):
- UPF1 (UPF1 RNA helicase and ATPase): TRRUST; PMID 19095803
